zinc D-Ala-D-Ala carboxypeptidase (EC 3.4.17.14): catalytic mechanism

The zinc D-Ala-D-Ala carboxypeptidase belongs to the peptidase M15 family and hydrolyses the C-terminal peptide bond of the peptides of general structure R-DAla-D-Xaa, it is secreted by Streptomyces albus G. The lytic activity of the enzyme and its extracellular location suggest that it might be used by Streptomyces for fighting competitors in its ecological niche, since the enzyme does not hydrolyse the Streptomyces peptidoglycan.
Reference protein: Zinc D-Ala-D-Ala carboxypeptidase,  (P00733) of Streptomyces albus G
Reaction: water (CHEBI:15377) + L-alanyl-L-alanine (CHEBI:72816) => L-alanine (CHEBI:16977) + L-alanine (CHEBI:16977)

Mechanism proposal 1 (rating 3 of 3): The reaction proceeds as follows: The carbonyl oxygen of substrate peptide bond is bound to zinc ion, which polarises it. The catalytic water bound to the zinc is slightly shifted to His237 via a hydrogen-bond. His237 acts as a general base, to activate the catalytic water along with the zinc ion. The activated water makes a nucleophilic attack on the carbonyl carbon of the substrate, leading to the formation of tetrahedral oxyanion intermediate. The negative charge on the intermediate is stabilized by the side chains of His234 and Tyr231 together with the zinc ion. A proton from a water molecule is transferred to the amide bond nitrogen via Asp236 to protonate the leaving group on break down of the tetrahedral intermediate.
Step 1. 
References: doi:10.1002/9781119951438.eibc0498

Catalytic residues:
- Asp203 (Asp161 in PDB 1lbu chain A, CATH 3.30.1380.10): 
- His196 (His154 in PDB 1lbu chain A, CATH 3.30.1380.10): 
- His239 (His197 in PDB 1lbu chain A, CATH 3.30.1380.10): 
- Tyr231 (Tyr189 in PDB 1lbu chain A, CATH 3.30.1380.10): electrostatic stabiliser
- Asp236 (Asp194 in PDB 1lbu chain A, CATH 3.30.1380.10): electrostatic stabiliser, proton shuttle (general acid/base)
- His237 (His195 in PDB 1lbu chain A, CATH 3.30.1380.10): proton shuttle (general acid/base)
- His234 (His192 in PDB 1lbu chain A, CATH 3.30.1380.10): electrostatic stabiliser
